Category: Malignant Meningioma
Organism: Homo sapiens
Source: DisGeNet, disease

Members (12):
AKT1, ALAD, BAP1, CST3, CSTB, CTSL, HES1, MLLT10, NF2, PGR, PTEN, SMO